Organism: Homo sapiens
Source: DisGeNet, disease

Members (2):
LMNB1, PLP1

Category: Pelizaeus-Merzbacher Disease, Atypical